Ubiquinone biosynthesis in Pelagibacter ubique (strain HTCC1062)

Class: Cofactor biosynthesis

Member: Ubiquinone biosynthesis O-methyltransferase, gene ubiG (SAR11_0515), UniProt Q4FNA2, EC 2.1.1.222, 2.1.1.64
  a 3-demethylubiquinol + S-adenosyl-L-methionine = a ubiquinol + S-adenosyl-L-homocysteine + H(+) [RHEA:44380]
  a 3-(all-trans-polyprenyl)benzene-1,2-diol + S-adenosyl-L-methionine = a 2-methoxy-6-(all-trans-polyprenyl)phenol + S-adenosyl-L-homocysteine + H(+) [RHEA:31411]
  Evidence for the pathway: by sequence model
